Transport systems of one family in the Transporter Classification Database (Putative transport proteins).

Putative porin of 308 aas.
  Example: Porin of Parachlamydia acanthamoebae [Chlamidiae]
  Substrates: molecule
  Protein: F8L0N2 - Uncharacterized protein - Parachlamydia acanthamoebae (strain UV7)

Uncharacterized protein of 300 aas
  Example: UP of Roseobacter litoralis [Proteobacteria]
  Protein: F7ZLS9 - Uncharacterized protein - Roseobacter litoralis (strain ATCC 49566 / DSM 6996 / JCM 21268 / NBRC 15278 / OCh 149) - 1 TMS

Putative FadL homologue of 311 aas
  Example: FadL homologue of Shewanella oneidensis [Proteobacteria]
  Protein: Q8EC68 - Outer membrane protein FadL family - Shewanella oneidensis (strain MR-1) - 1 TMS

Uncharacterized protein of 283 aas
  Example: UP of Thiocystis violascens [Proteobacteria]
  Protein: I3YCX9 - Uncharacterized protein - Thiocystis violascens (strain ATCC 17096 / DSM 198 / 6111) - 1 TMS

Putative porin
  Example: Putative porin of Desulfocapsa sulfexigens [Proteobacteria]
  Substrates: molecule
  Protein: M1PM43 - Uncharacterized protein - Desulfocapsa sulfexigens (strain DSM 10523 / SB164P1) - 3 TMS

FadL homologue
  Example: FadL homologue of Chlamydia trachomatis [Chlamydiae]
  Protein: M5D819 - Uncharacterized protein - Chlamydia trachomatis IU824

Uncharacterized protein of 329 aas
  Example: UP of Desulfovibrio magneticus [Proteobacteria]
  Protein: C4XQZ3 - Uncharacterized protein - Desulfovibrio magneticus (strain ATCC 700980 / DSM 13731 / RS-1) - 1 TMS

Uncharacterized protein of 316 aas
  Example: UP of Chilinophaga pinensis [Bacteroidetes]
  Protein: C7PT00 - Uncharacterized protein - Chitinophaga pinensis (strain ATCC 43595 / DSM 2588 / NCIB 11800 / UQM 2034) - 1 TMS

Uncharacterized protein of 236 aas
  Example: UP of Leadbetterella byssophila [Bacteroidetes]
  Protein: E4RZN5 - Putative uncharacterized protein - Leadbetterella byssophila (strain DSM 17132 / KACC 11308 / 4M15)

Uncharacterized protein of 322 aas
  Example: UP of Provotella intermedia [Bacteroidetes]
  Protein: I1YS91 - Uncharacterized protein - Prevotella intermedia (strain 17)

Uncharacterized protein of 299 aas
  Example: UP of Dyadobacter fermentans [Bacteroidetes]
  Protein: C6W2E2 - Putative uncharacterized protein - Dyadobacter fermentans (strain ATCC 700827 / DSM 18053 / NS114) - 2 TMS

Uncharacterized protein of 282 aas
  Example: UP of Croceibacter atlanticus [Bactereoidetes]
  Protein: A3U4T9 - Uncharacterized protein - Croceibacter atlanticus (strain ATCC BAA-628 / HTCC2559 / KCTC 12090) - 1 TMS

Uncharacterized protein of 341 aas
  Example: UP of Myroides odoralimimus [Bacteroidetes]
  Protein: H1H7C5 - Putative uncharacterized protein - Myroides odoratimimus CIP 101113

Uncharacterized protein of 292 aas
  Example: UP of Desulfovibrio salexigens [Proteobacteria]
  Protein: C6BSK3 - Putative uncharacterized protein - Desulfovibrio salexigens (strain ATCC 14822 / DSM 2638 / NCIB 8403 / VKM B-1763) - 1 TMS

Uncharacterized protein of 286 aas
  Example: UP of Desulfohalobium retbaense [Proteobacteria]
  Protein: C8X5I4 - Uncharacterized protein - Desulfohalobium retbaense (strain DSM 5692) - 1 TMS

Uncharacterized protein of 296 aas
  Example: UP of Opitutus terrae [Verrucomicrobia]
  Protein: B1ZNG4 - Uncharacterized protein - Opitutus terrae (strain DSM 11246 / PB90-1) - 1 TMS

Uncharacterized protein of 300 aas
  Example: UP of Nonlabens dokdonensis [Bacteroidetes]
  Protein: L7W6Z8 - Uncharacterized protein - Nonlabens dokdonensis (strain DSM 17205 / KCTC 12402 / DSW-6) - 1 TMS

Uncharacterized protein of 328 aas
  Example: UP of Corallococcus coralloides [Proteobacteria]
  Protein: H8MSG0 - Uncharacterized protein - Corallococcus coralloides (strain ATCC 25202 / DSM 2259 / NBRC 100086 / M2) - 2 TMS

Uncharacterized protein of 317 aas
  Example: UP of Dyadobacter fermentans [Bacteroidetes]
  Protein: C6VTN3 - Putative uncharacterized protein - Dyadobacter fermentans (strain ATCC 700827 / DSM 18053 / NS114) - 3 TMS

Uncharacterized protein of 322 aas
  Example: UP of Planctomyces brasiliensis [Planctomcetes]
  Protein: F0SJ15 - Putative uncharacterized protein - Planctomyces brasiliensis (strain ATCC 49424 / DSM 5305 / JCM 21570 / NBRC 103401 / IFAM 1448) - 1 TMS

Uncharacterized protein of 344 aas
  Example: UP of Sorangium cellulosum [Proteobacteria]
  Protein: A9GQ22 - Putative uncharacterized protein - Sorangium cellulosum (strain So ce56) - 1 TMS

Uncharacterized protein of 389 aas
  Example: UP of Psychroflexus torquis [Bacteroidetes]
  Protein: K4I908 - Uncharacterized protein - Psychroflexus torquis (strain ATCC 700755 / ACAM 623) - 1 TMS

Uncharacterized protein of 277 aas
  Example: UP of Floavobacterium johnsoniae [Bacteroidetes]
  Protein: A5FJA9 - Uncharacterized protein - Flavobacterium johnsoniae (strain ATCC 17061 / DSM 2064 / UW101)

Uncharacterized protein of 283 aas
  Example: UP of Muricauda ruestringensis [Bacteroidetes]
  Protein: G2PR68 - Uncharacterized protein - Muricauda ruestringensis (strain DSM 13258 / LMG 19739 / B1)

Uncharacterized protein of 330 aas
  Example: UP of Desulfurculus baarsii [Proteobacteria]
  Protein: E1QD78 - Putative uncharacterized protein - Desulfarculus baarsii (strain ATCC 33931 / DSM 2075 / VKM B-1802 / 2st14) - 2 TMS

Uncharacterized protein of 362 aas
  Example: UP of Phycisphaera mikurensis [Planctomycetes]
  Protein: I0IHM7 - Uncharacterized protein - Phycisphaera mikurensis (strain NBRC 102666 / KCTC 22515 / FYK2301M01) - 1 TMS

Uncharacterized protein of 328 aas
  Example: UP of Bacteriovorax marinus [Proteobacteria]
  Protein: E1X3I8 - Uncharacterized protein - Bacteriovorax marinus (strain ATCC BAA-682 / DSM 15412 / SJ) - 1 TMS

Uncharacterized protein of 328 aas
  Example: UP of Bdellovibrio bacteriovorus [Proteobacteria]
  Protein: K7YNF2 - Uncharacterized protein - Bdellovibrio bacteriovorus str. Tiberius - 1 TMS

Uncharacterized protein of 446 aas
  Example: UP of Pirellula staleyi [Planctomycetes]
  Protein: D2R4G2 - Putative uncharacterized protein - Pirellula staleyi (strain ATCC 27377 / DSM 6068 / ICPB 4128) - 2 TMS

Together, these records describe The Putative Beta Barrel Porin-3 (BBP3) Family (TC 9.B.155).